Type: microRNA
Organism: Homo sapiens

Targets:
1. [this microRNA] represses the expression of XIAP by post transcriptional regulation. PMID 24790458

Regulator: hsa-mir-519d-3p
Identifier: URS0000298BA3_9606